Pathway figure: A schematic model for downstream signaling pathway of TROY/RKIP interaction in glioma RKIP interacts with upstream regulatory molecules of NFKB (IKKA, IKKB, NIK and TAK1) and negatively modulate activation of NFKB (left)
Paper: TROY interacts with RKIP to promote glioma development. Xiujie Liu, et al. Oncogene. 2019;38(9):1544-1559. PMC6372479, F8
Automatic matches of the figure's words to Homo sapiens gene names (unchecked): NFKB1, IKBKB, IKBKG, TNFRSF19, PEBP1, CHUK, NR2C2

Caption: A schematic model for downstream signaling pathway of TROY/RKIP interaction in glioma RKIP interacts with upstream regulatory molecules of NF-κB (IKKα, IKKβ, NIK and TAK1) and negatively modulate activation of NF-κB (left). After FBS exposure, the RKIP are retained by TROY receptor through interaction. These retention subsequently attenuate the inhibitory effects of RKIP on the upstream active regulators of NF-κB and result in the liberation from the upstream inactive complex, IκB, which resulting in NF-κB activation. This activation can in turn lead to the downstream transcriptional activation of cell-cycle genes, promoting proliferation and cell cycles following extracellular stimulation (right)
